Text mining of the figure suggests these Homo sapiens genes: FYN, NGFR, EPAS1, EPHA1, EPHA2, EPHA3, EPHA4, EPHA5, EPHA6, EPHA7, EPHA8, EPHA10, CDK5, NGEF, RAC1, RNASE1, SPAAR, VAV1, VAV2, VAV3, RHOA, LRPAP1, ROCK1, ROCK2

Caption: A: ephrin-A-EphA signaling in the nervous system. The Rap pathway is shown in yellow: EphA activation leads to tyrosine phosphorylation of SPAR, a RapGAP that binds to EphA4 through its PDZ domain. SPAR then inactivates Rap. The RhoA pathway is shown in light blue: Upon ephrin-A treatment, EphA recruits and phosphorylates Cdk5, which in turn phosphorylates and activates a RhoGEF, ephexin, activating RhoA. RhoA then activates ROCK, leading to dendritic spine retraction (as shown by the dashed pink box). The dashed blue box indicates the part of this pathway that has been shown to be important for growth cone collapse. The Rac pathway is shown in green: Activation of EphA receptors leads to binding and phosphorylation of the RacGAP α2-chimaerin, which then inactivaes Rac1 in cortical neurons, leading to growth cone collapse. In retinal axons, ephrin binding to EphA receptors leads to activation of the Rho family GEF Vav2, which then activates Rac1. Vav2-mediated activation of Rac1 leads to endocytosis of the membrane, eventually leading to growth cone collapse. In reverse signaling, ephrin-A associates with the p75-NTR receptor. This complex works to phosphorylate Fyn and cause axon repulsion from EphA-expressing cells when EphA binds ephrin-A. B: ephrin–A-EphA signaling in the vascular system. There is limited information on how this signaling regulates angiogenesis, but ephrin-A expression is known to be regulated by HIF-2α expression in surrounding tissue and signaling through EphA in the vascular system can lead to angiogenesis in tumor models. C: ephrin–B-EphB signaling in the nervous system. EphB is recruited to the membrane by GRIP1, a multi-PDZ domain scaffolding protein. The Rac1 pathway is shown in green: Rac1 is activated by the GEFs Kalirin and Tiam1. Both Tiam1 and Kalirin bind to and are phosphorylated by the activated receptor and then activate Rac1, leading to increased dendrite morphogenesis. The RhoA pathway is shown in blue: EphA activation leads to phosphorylation of FAK, which then activates RhoA, activating ROCK and leading to increased dendrite morphogenesis. For reverse signaling through the ephrin-B ligand, several adaptor proteins are required. GRIP1 binds to ephrin-B3 and is perhaps involved in clustering it at the synapse. The SH2-SH3 domain containing adaptor protein Grb4 binds ephrin-Bs and links them with multiple downstream regulators and enhancing dendrite morphogenesis in the ligand-expressing cell. D: ephrin-B–EphB signaling in the vascular system. EphB activation leads to the activation of RhoA and ROCK. In addition, EphB signaling enhances SFD/CXCR4 signaling as seen by increased phosphorylation of Akt. Both pathways lead to endothelial cell migration and sprouting. For reverse signaling, ephrin-B binds the SH2-SH3 domain containing adaptor protein Grb4, leading to vessel sprouting, presumably through multiple downstream regulators recruited by Grb4.
Paper: Guidance from above: common cues direct distinct signaling outcomes in vascular and neural patterning. Maria V. Gelfand, et al. Trends Cell Biol. ;19(3):99-110. PMC3654375, F2a
Pathway figure: Guidance from above: common cues direct distinct signaling outcomes in vascular and neural patterning
